Curated chemical-gene interactions, Comparative Toxicogenomics Database
Organism: organism not stated

The compound results in decreased activity of protein:
- ACHE (PMID 21237238)
- BCHE (PMID 20211614)

The compound binds to protein:
- ACHE (PMID 11453739)

Interactions in context:
- [phenylsaligenin cyclic phosphate co-treated with the compound] results in decreased activity of ACHE protein (PMID 9515941)
- PON1 protein modified form results in decreased susceptibility to the compound (PMID 24706983)
- PON1 protein modified form results in increased hydrolysis of the compound (PMID 24706983)
- PON1 protein results in increased hydrolysis of the compound (PMID 20839225)

Compound: Paraoxon (MeSH D010261)
